Source: MetaCyc pathway diagram

Processes:
1. a [SoxY protein]-L-cysteine + thiosulfate + 2 an oxidized c-type cytochrome => 2 a reduced c-type cytochrome + a [SoxY protein]-S-sulfosulfanyl-L-cysteine + 2 H+
   catalysed by: SoxXA (SoxA, SoxX); SoxXA (SoxX, SoxA)
2. a [SoxY protein]-S-sulfosulfanyl-L-cysteine + H2O => a [SoxY protein]-S-sulfanyl-L-cysteine + sulfate + H+
   catalysed by: SoxB; SoxB [outer membrane-bounded periplasmic space]
3. thiosulfate + a [SoxY protein]-S-sulfanyl-L-cysteine + 2 an oxidized c-type cytochrome => 2 H+ + a [SoxY protein]-S-(2-sulfodisulfanyl)-L-cysteine + 2 a reduced c-type cytochrome
   catalysed by: SoxXA (SoxA, SoxX)
4. a [SoxY protein]-S-(2-sulfodisulfanyl)-L-cysteine + H2O => a [SoxY protein]-S-disulfanyl-L-cysteine + sulfate + 2 H+
   catalysed by: SoxB [outer membrane-bounded periplasmic space]
5. a [SoxY protein]-S-disulfanyl-L-cysteine + 6 an oxidized c-type cytochrome + 3 H2O => 6 a reduced c-type cytochrome + a [SoxY protein]-S-sulfosulfanyl-L-cysteine + 6 H+
   catalysed by: SoxCD (SoxD, SoxC)

The pathway described above is: thiosulfate oxidation III (multienzyme complex)

Identifier: PWY-5296
